# cell surface
Organism: Homo sapiens
Source: Baccin2019, locational category of intercellular communication

Members (195):
- , ABCA1, ADAM2, ADCY1, ADRA2A, ADRA2B, AGTR1, AGTR2, ALCAM, ANXA1, AREG, ARF1, BTC, CADM1, CADM3, CD2, CD209, CD22, CD226, CD244, CD27, CD274, CD28, CD34, CD38, CD48, CD6, CD70, CD72, CD80, CD81, CD86, CD9, CD96, CDH11, CDH13, CDH15, CDH2, CDH5, CHRM1, CHRM3, CLDN11, CLEC4M, CNTN1, CNTN2, CNTNAP1, CRTAM, CXADR, CXCL16, DCBLD2
- DCHS1, DLK2, DLL1, DLL4, DRD2, EDA, EFNA2, EFNA3, EFNA4, EFNA5, EFNB1, EFNB2, EFNB3, EGF, EGFR, EPCAM, EPGN, EPHA1, EPHA2, EPHA4, EPHA7, EPHA8, EPHB1, EPHB2, EPHB3, EPHB4, ERBB2, ERBB3, ERBB4, ESAM, F11R, FAT4, FPR1, FPR2, GJA1, GJA4, GJB1, GJC1, GJC2, GJC3, GNAI2, GPC3, GRM1, GRM5, HAS2, HBEGF, HLA-A, HLA-B, HLA-C, HLA-E
- HLA-G, HMMR, HRAS, HTR2C, ICAM1, ICAM4, ICOS, ICOSLG, JAG1, JAG2, JAM2, JAM3, JAML, JMJD6, KDR, KITLG, KLRD1, LIN7C, LINGO1, LRRC4, LRRC4B, LTB, LTBR, MAG, MCAM, MTNR1A, NECTIN2, NECTIN3, NEGR1, NEO1, NLGN1, NLGN2, NOTCH1, NOTCH2, NOTCH3, NOTCH4, NRP2, NRXN1, NRXN2, NTNG2, OPRD1, PECAM1, PLXNA1, PLXNA2, PLXNA4, PLXNB1, PLXNB2, PLXNC1, PLXND1, PRND
- PTDSS1, PTPRC, PTPRF, PTPRK, RGMA, RGMB, RHAG, RPH3A, RTN4, RTN4R, SCARB1, SDC4, SELL, SELP, SEMA4A, SEMA4B, SEMA4D, SEMA4F, SEMA4G, SEMA6A, SEMA6D, SEMA7A, SHANK1, SSTR2, TGFA, TLR9, TNF, TNFRSF10A, TNFRSF10B, TNFRSF11B, TNFRSF18, TNFRSF8, TNFRSF9, TNFSF10, TNFSF11, TNFSF12, TNFSF13B, TNFSF18, TNFSF4, TNFSF8, TNFSF9, TRAF2, TREM2, TSHR, TYROBP